# AIP-3
KEGG compound C21242

Properties
- Sequence: Ile Asn Cys Asp Phe Leu Leu (Thioester bridge: 3-7)
- Type: Peptide
- Organism: Staphylococcus aureus [SAR:SAR2124]

Pathways
- Two-component system (map02020)
- Quorum sensing (map02024)

Cross-references
- PubChem: 316933522
